Curated chemical-gene interactions, Comparative Toxicogenomics Database
Organism: Rattus norvegicus

Effects on cell and tissue processes:
- the compound inhibits the reaction [2,2',3,5',6-pentachlorobiphenyl affects calcium ion homeostasis], in Cerebral Cortex, Microsomes (PMID 30056177)
- the compound inhibits the reaction [2,2',4,4'-tetrabromodiphenyl ether affects calcium ion homeostasis], in Cerebral Cortex, Microsomes (PMID 30056177)
- the compound inhibits the reaction [6-OH-BDE-47 affects calcium ion homeostasis], in Cerebral Cortex, Microsomes (PMID 30056177)
- the compound inhibits the reaction [Chlorpyrifos affects calcium ion homeostasis], in Cerebral Cortex, Microsomes (PMID 30056177)
- the compound inhibits the reaction [Dibutyl Phthalate affects calcium ion homeostasis], in Cerebral Cortex, Microsomes (PMID 30056177)
- the compound inhibits the reaction [Diethylhexyl Phthalate affects calcium ion homeostasis], in Cerebral Cortex, Microsomes (PMID 30056177)
- the compound inhibits the reaction [perfluorooctane sulfonic acid affects calcium ion homeostasis], in Cerebral Cortex, Microsomes (PMID 30056177)

Compound: 1,1'-diheptyl-4,4'-bipyridinium (MeSH C523784)
